Naturally Occurring Genetic Alterations in Proximal TCR Signaling and Implications for Cancer Immunotherapy
Naturally Occurring Genetic Alterations in Proximal TCR Signaling and Implications for Cancer Immunotherapy. Andrew Kent, et al. Front Immunol. 2021;12:658611. PMC8126620, F1

TCR complex and downstream signaling pathway – schematic overview. Red circles denote phosphate groups.

Possible Homo sapiens genes, matched automatically to the figure's text: ZAP70, CD4, FYN, CD38, TAM, LCK, AN, GRB2, LAT, VAV1
Possible Mus musculus genes, matched automatically to the figure's text: Zap70, Cd4, Fyn, Sh3, Sh2, Sh4, Cd38, Lck, Sha, Grb2, Lat, ras, Vav1
